Angiogenesis
Homo sapiens pathway, WikiPathways WP1539
Classified as: signaling pathway pertinent to development; regulatory pathway

This pathway is a concise and simplified version of the basic proteins involved in angiogenesis. The proces is regulated by hyopoxia, which results in the transcription of eg. VEGF1, FGF2, PDGFbeta, MMP9, MMP2 and Ang1. These proteins bind to their receptors and by doing this they initiate different pathways that result in vessel formation.

Proteins on this pathway have targeted assays available via the CPTAC Assay Portal.

How the pathway is wired:
- Hypoxia -> HIF1A
- HIF1A -> (ARNT, CBP (CREBBP), HIF1A) (dashed line)
- (Ang 1 (ANGPT1), PDGFB, VEGFA, MMP2 (MMP9), MMP9, FGF2) -> (MMP9, MMP2 (MMP9)) (dashed line)
- (Ang 1 (ANGPT1), PDGFB, VEGFA, MMP2 (MMP9), MMP9, FGF2) -> PDGFB (dashed line)
- (Ang 1 (ANGPT1), PDGFB, VEGFA, MMP2 (MMP9), MMP9, FGF2) -> VEGFA (dashed line)
- (Ang 1 (ANGPT1), PDGFB, VEGFA, MMP2 (MMP9), MMP9, FGF2) -> FGF2 (dashed line)
- (Ang 1 (ANGPT1), PDGFB, VEGFA, MMP2 (MMP9), MMP9, FGF2) -> Ang 1 (ANGPT1) (dashed line)
- (MMP9, MMP2 (MMP9)) -> EPC mobilization Basement membrane degradation
- PDGFB is linked to PDGFRA
- PDGFRA -> Stabilization of newly formed vessels Cell growth and division Attraction of pericytes and SMCs
- VEGFA is linked to VEGFR2 (KDR)
- VEGFA is linked to FLT1
- FGF2 is linked to FGFR2
- Ang 1 (ANGPT1) is linked to TIE2 (TEK)
- TIE2 (TEK) cleaves sTIE2 (TEK) (catalysed by (PI3K (PIK3CA), SMAD1, PLCG1, p38 MAPK (MAPK14), FAK (PTK2), SRC))
- sTIE2 (TEK) -| Ang 1 (ANGPT1)
- TIMP3 -| MMP9
- TIMP2 -| MMP9
- (TIE2 (TEK), FLT1, VEGFR2 (KDR), FGFR2) -> (PI3K (PIK3CA), SMAD1, PLCG1, p38 MAPK (MAPK14), FAK (PTK2), SRC)
- FAK (PTK2) -> Migration
- SMAD1 -> Migration
- p38 MAPK (MAPK14) -> Migration
- PLCG1 -> MAPK1
- MAPK1 -> Proliferation
- PI3K (PIK3CA) -> AKT1
- AKT1 -> NOS (NOS3)
- AKT1 -> Survival
- NOS (NOS3) -> Vascular permeability
- SRC -> NOS (NOS3)
- SRC -> Migration

Members (24): MAPK1, ARNT, PIK3CA, TEK, NOS3, ANGPT1, SMAD1, PLCG1, MMP9, FGF2, CREBBP, PDGFB, MAPK14, PTK2, TIMP3, PDGFRA, VEGFA, HIF1A, TIMP2, SRC, FLT1, KDR, FGFR2, AKT1

Diagram labels: Target genes; Cytoplasm; Nucleus; HRE; DNA; Extracellular; Vessel stabilization; Vascular budding through EPC recruition; Upregulation proteases Cell replication Capillary tubule formation Proliferation and differentiation of ECs, SMCs and fibroblasts
Literature for components:
- PI3K (PIK3CA): PMID 18791498
- sTIE2 (TEK): PMID 12539168, 18791498, 9560344
- MMP9: PMID 12831062, 17395877, 11025665
- FGF2: PMID 12539168, 15544030, 7681362, 11397779
- PDGFB: PMID 20045007, 20033380
- Ang 1 (ANGPT1): PMID 12539168, 18791498, 9560344
- TIE2 (TEK): PMID 12539168, 18791498, 9560344
- TIMP3: PMID 12831062, 17395877, 11025665
- PDGFRA: PMID 20045007, 20033380
- VEGFA: PMID 12539168, 15778410
- HIF1A: PMID 11025665
- TIMP2: PMID 12831062, 17395877, 11025665
- MMP2 (MMP9): PMID 12831062, 17395877, 11025665
- FLT1: PMID 12539168, 15778410
- VEGFR2 (KDR): PMID 12539168, 15778410
- MMP2 (MMP9): PMID 11025665, 12831062, 17395877
- FGFR2: PMID 12539168, 15544030, 7681362, 11397779
- MMP9: PMID 11025665, 12831062, 17395877
References:
- Koblizek TI et al. (1998) Angiopoietin-1 induces sprouting angiogenesis in vitro. Curr Biol. PMID 9560344
- Hellberg C et al. (2010) PDGF and vessel maturation. Recent Results Cancer Res. PMID 20033380
- Bergers G et al. (2000) Matrix metalloproteinase-9 triggers the angiogenic switch during carcinogenesis. Nat Cell Biol. PMID 11025665
- Li J et al. (2010) Synergistic effects of FGF-2 and PDGF-BB on angiogenesis and muscle regeneration in rabbit hindlimb ischemia model. Microvasc Res. PMID 20045007
- Madeddu P (2005) Therapeutic angiogenesis and vasculogenesis for tissue regeneration. Exp Physiol. PMID 15778410
- Renault MA et al. (2007) The matrix revolutions: matrix metalloproteinase, vasculogenesis, and ischemic tissue repair. Circ Res. PMID 17395877
- Kutryk MJ et al. (2003) Angiogenesis of the heart. Microsc Res Tech. PMID 12539168
- Novotny NM et al. (2009) Angiopoietin-1 in the treatment of ischemia and sepsis. Shock. PMID 18791498
- Burbridge MF et al. (2002) The role of the matrix metalloproteinases during in vitro vessel formation. Angiogenesis. PMID 12831062
- Tomanek RJ et al. (2001) Vascular endothelial growth factor and basic fibroblast growth factor differentially modulate early postnatal coronary angiogenesis. Circ Res. PMID 11397779
- (2008) Angiogenesis Pathway http://www.cst.neb.com/reference/pathway/Angiogenesis.html.
- Tomanek RJ et al. (2004) Growth factor activation in myocardial vascularization: therapeutic implications. Mol Cell Biochem. PMID 15544030
- Millauer B et al. (1993) High affinity VEGF binding and developmental expression suggest Flk-1 as a major regulator of vasculogenesis and angiogenesis. Cell. PMID 7681362